Text mining of the figure suggests these Homo sapiens genes: ERBB2, EGFR, KIT, NF1, PTEN, MTOR, FOS, MYC
Text mining of the figure suggests these Mus musculus genes: Erbb2, Egfr, Kit, ras, Pten, Mtor, Fos, Myc

Caption: The MAP kinase pathway is activated in human tumors by the binding of ligand to receptor tyrosine kinases (RTKs), by constitutive activation of an RTK, by loss of NF1 function, or by mutations in RAS, BRAF and MEK1. Phosphorylation and thus activation of ERK regulates transcription of target genes which promote cell cylce progression and tumor survival. The ERK pathway contains a classical feedback loop in which the expression of feedback elements such as SPRY and DUSP family proteins are regulated by ERK (dashed grey lines). Selected agents that target the MAP kinase and PI3 kinase/AKT pathway are shown (red).
Paper: TARGETING ONCOGENIC BRAF IN HUMAN CANCER. Christine Pratilas, et al. Curr Top Microbiol Immunol. ;355:83-98. PMC3508196, F1
Pathway figure: TARGETING ONCOGENIC BRAF IN HUMAN CANCER
